3-phosphoinositide degradation (MetaCyc pathway; reactions matched in BKMS-react)

1. 1-phosphatidyl-1D-myo-inositol 3,4,5-trisphosphate + H2O = 1-phosphatidyl-1D-myo-inositol 4,5-bisphosphate + phosphate
   enzyme: phosphoinositide 5-phosphatase (EC 3.1.3.36) [Homo sapiens FIG4, INPP5B, INPP5E, INPP5K, OCRL, INPP5J, INPP5D, SYNJ1, SYNJ2; Mus musculus Fig4, Inpp5b, Inpp5e, Inpp5k, Ocrl, Inpp5j, Ptprq, Inpp5d, Synj1, Synj2; Saccharomyces cerevisiae S288C INP51, INP52, INP53, INP54; Arabidopsis thaliana IP5P3, IP5P6, IP5P7, IP5P9, IP5P11, IP5P14, IP5P15]; phosphatidylinositol-3,4,5-trisphosphate 3-phosphatase (EC 3.1.3.67) [Homo sapiens PTEN, PTPRQ, TPTE2; Mus musculus Pten, Ptprq; Saccharomyces cerevisiae S288C TEP1; Arabidopsis thaliana PTEN1, PTEN2A, PTEN2B]
   note: natural substrates
   ids: KEGG R04513; MetaCyc 3.1.3.67-RXN; SABIO-RK 4192; BRENDA BR2608
2. 1-phosphatidyl-1D-myo-inositol 3,4,5-trisphosphate + H2O = 1-phosphatidyl-1D-myo-inositol 3,4-bisphosphate + phosphate
   enzyme: phosphoinositide 5-phosphatase (EC 3.1.3.36) [Homo sapiens FIG4, INPP5B, INPP5E, INPP5K, OCRL, INPP5J, INPP5D, SYNJ1, SYNJ2; Mus musculus Fig4, Inpp5b, Inpp5e, Inpp5k, Ocrl, Inpp5j, Ptprq, Inpp5d, Synj1, Synj2; Saccharomyces cerevisiae S288C INP51, INP52, INP53, INP54; Arabidopsis thaliana IP5P3, IP5P6, IP5P7, IP5P9, IP5P11, IP5P14, IP5P15]; phosphatidylinositol-3,4,5-trisphosphate 5-phosphatase (EC 3.1.3.86) [Homo sapiens FIG4, INPP5E, INPP5K, OCRL, PTPRQ, INPP5D, INPPL1; Mus musculus Fig4, Inpp5e, Inpp5k, Ocrl, Ptprq, Inpp5d, Inppl1; Arabidopsis thaliana IP5P3, IP5P6, IP5P7, IP5P9, IP5P11, IP5P14, IP5P15]
   note: natural substrates
   ids: MetaCyc RXN-10036; SABIO-RK 16192; BRENDA BR49837,BS364563
3. 1-phosphatidyl-1D-myo-inositol 4,5-bisphosphate + H2O = 1-phosphatidyl-1D-myo-inositol 4-phosphate + phosphate
   enzyme: inositol-phosphate phosphatase (EC 3.1.3.25) [Homo sapiens IMPA1, IMPA2; Mus musculus Impa1, Impa2; Saccharomyces cerevisiae S288C INM1, INM2; Escherichia coli K-12 suhB; Arabidopsis thaliana HISN7, IMPL1, VTC4; Bacillus subtilis subsp. subtilis str. 168 suhB]; phosphoinositide 5-phosphatase (EC 3.1.3.36) [Homo sapiens FIG4, INPP5B, INPP5E, INPP5K, OCRL, INPP5J, INPP5D, SYNJ1, SYNJ2; Mus musculus Fig4, Inpp5b, Inpp5e, Inpp5k, Ocrl, Inpp5j, Ptprq, Inpp5d, Synj1, Synj2; Saccharomyces cerevisiae S288C INP51, INP52, INP53, INP54; Arabidopsis thaliana IP5P3, IP5P6, IP5P7, IP5P9, IP5P11, IP5P14, IP5P15]; inositol-polyphosphate 5-phosphatase (EC 3.1.3.56) [Homo sapiens INPP5A, INPP5B, INPP5K, OCRL, INPP5J, INPP5D; Mus musculus Inpp5a, Inpp5b, Inpp5k, Ocrl, Inpp5j, Inpp5d; Arabidopsis thaliana IP5P1, IP5P2, IP5P12, IP5P13]; phosphatidylinositol-3,4,5-trisphosphate 3-phosphatase (EC 3.1.3.67) [Homo sapiens PTEN, PTPRQ, TPTE2; Mus musculus Pten, Ptprq; Saccharomyces cerevisiae S288C TEP1; Arabidopsis thaliana PTEN1, PTEN2A, PTEN2B]
   note: natural substrates
   ids: KEGG R04404; MetaCyc PHOSPHATIDYLINOSITOL-BISPHOSPHATASE-RXN; SABIO-RK 4095; BRENDA BR15939
4. 1-phosphatidyl-1D-myo-inositol 4,5-bisphosphate + H2O = 1-phosphatidyl-1D-myo-inositol 5-phosphate + phosphate
   enzyme: phosphatidylinositol-4,5-bisphosphate 4-phosphatase (EC 3.1.3.78) [Homo sapiens PIP4P1, PIP4P2; Mus musculus Pip4p1, Pip4p2]
   note: natural substrates
   ids: KEGG R08981; MetaCyc RXN-9779; BRENDA BR48795
5. 1-phosphatidyl-1D-myo-inositol 3,4-bisphosphate + H2O = 1-phosphatidyl-1D-myo-inositol 3-phosphate + phosphate
   enzyme: phosphatidylinositol-3,4-bisphosphate 4-phosphatase (EC 3.1.3.66) [Homo sapiens INPP4A, INPP4B; Mus musculus Inpp4a, Inpp4b]
   note: natural substrates
   ids: KEGG R07299; MetaCyc 3.1.3.66-RXN; BRENDA BR48166,BS415525
6. 1-phosphatidyl-1D-myo-inositol 3,4-bisphosphate + H2O = 1-phosphatidyl-1D-myo-inositol 4-phosphate + phosphate
   enzyme: phosphatidylinositol-3-phosphatase (EC 3.1.3.64) [Homo sapiens MTMR7, SACM1L; Mus musculus Mtmr7, Sacm1l; Saccharomyces cerevisiae S288C SAC1, YMR1; Arabidopsis thaliana MTM1, MTM2, SAC1]; phosphatidylinositol-3,4,5-trisphosphate 3-phosphatase (EC 3.1.3.67) [Homo sapiens PTEN, PTPRQ, TPTE2; Mus musculus Pten, Ptprq; Saccharomyces cerevisiae S288C TEP1; Arabidopsis thaliana PTEN1, PTEN2A, PTEN2B]; phosphatidylinositol-3,5-bisphosphate 3-phosphatase (EC 3.1.3.95) [Homo sapiens MTM1, MTMR1, MTMR2, MTMR3, MTMR4, MTMR6, MTMR8, MTMR14, PTPRQ, SYNJ1, SYNJ2; Mus musculus Mtm1, Mtmr1, Mtmr2, Mtmr3, Mtmr4, Mtmr6, Mtmr14, Ptprq, Synj1, Synj2; Arabidopsis thaliana MTM1, MTM2]
   note: natural substrates
   ids: KEGG R06875; MetaCyc RXN-10947; BRENDA BS446017
7. 1-phosphatidyl-1D-myo-inositol 4-phosphate + H2O = 1-phosphatidyl-1D-myo-inositol + phosphate
   enzyme:  (EC 3.1.3); inositol-phosphate phosphatase (EC 3.1.3.25) [Homo sapiens IMPA1, IMPA2; Mus musculus Impa1, Impa2; Saccharomyces cerevisiae S288C INM1, INM2; Escherichia coli K-12 suhB; Arabidopsis thaliana HISN7, IMPL1, VTC4; Bacillus subtilis subsp. subtilis str. 168 suhB]; phosphatidylinositol-4,5-bisphosphate 4-phosphatase (EC 3.1.3.78) [Homo sapiens PIP4P1, PIP4P2; Mus musculus Pip4p1, Pip4p2]; phosphatidylinositol-4-phosphate phosphatase (EC 3.1.3.B4)
   note: natural substrates
   ids: MetaCyc RXN-10961; BRENDA BR49052
8. 1-phosphatidyl-1D-myo-inositol 3-phosphate + H2O = 1-phosphatidyl-1D-myo-inositol + phosphate
   enzyme:  (EC 3.1.3); phosphatidylinositol-3-phosphatase (EC 3.1.3.64) [Homo sapiens MTMR7, SACM1L; Mus musculus Mtmr7, Sacm1l; Saccharomyces cerevisiae S288C SAC1, YMR1; Arabidopsis thaliana MTM1, MTM2, SAC1]; phosphatidylinositol-3,4,5-trisphosphate 3-phosphatase (EC 3.1.3.67) [Homo sapiens PTEN, PTPRQ, TPTE2; Mus musculus Pten, Ptprq; Saccharomyces cerevisiae S288C TEP1; Arabidopsis thaliana PTEN1, PTEN2A, PTEN2B]; phosphatidylinositol-4,5-bisphosphate 4-phosphatase (EC 3.1.3.78) [Homo sapiens PIP4P1, PIP4P2; Mus musculus Pip4p1, Pip4p2]; phosphatidylinositol-3,5-bisphosphate 3-phosphatase (EC 3.1.3.95) [Homo sapiens MTM1, MTMR1, MTMR2, MTMR3, MTMR4, MTMR6, MTMR8, MTMR14, PTPRQ, SYNJ1, SYNJ2; Mus musculus Mtm1, Mtmr1, Mtmr2, Mtmr3, Mtmr4, Mtmr6, Mtmr14, Ptprq, Synj1, Synj2; Arabidopsis thaliana MTM1, MTM2]
   note: natural substrates
   ids: KEGG R03363; MetaCyc PHOSPHATIDYLINOSITOL-3-PHOSPHATASE-RXN,RXN-10962; SABIO-RK 3170; BRENDA BR48165,BS446021
Gene names in square brackets are Swiss-Prot proteins with that EC number.